Type: synthetic organic

Targets:
Constitutive androstane receptor [NR1I3] (agonist; pEC50 6.2; human; PMID 10748001)
Pregnane X receptor [NR1I2] (agonist, selective; pIC50 6.4; human; PMID 10628745)

Ligand: 5β-pregnane-3,20-dione